Organism: Homo sapiens
Source: HGNC, functional category of intercellular communication
Parent category: cell adhesion

Members (17):
CDH23, CDHR1, CDHR2, CDHR3, CDHR4, CDHR5, CLSTN1, CLSTN2, CLSTN3, DCHS1, DCHS2, FAT1, FAT2, FAT3, FAT4, PCDH15, RET

Category: cadherin related